Relations between molecules in a Homo sapiens pathway from PathBank.
These relations were computed from reaction records, so a cited paper may support only one of the underlying steps.

Each of F13A1, F13B changes the state of FGA, FGB, FGG.
vitamin K epoxide is consumed under control of GGCX; VKORC1 [PMID 23928358, 29581108].
vitamin K epoxide is used to produce phylloquinone.
Each of GGCX, VKORC1 controls production of phylloquinone.
Found in complexes with one another: FGA, FGB, FGG [PMID 19296670].
Found in complexes with one another: F13A1, F13B [PMID 12524220, 14681455, 27363989].
Found in complexes with one another: F3, F7 [PMID 7662667, 12787023].
Found in complexes with one another: F8, F9.

Genes (11): F13A1, F13B, F3, F7, F8, F9, FGA, FGB, FGG, GGCX, VKORC1
Small molecules (2): phylloquinone; vitamin K epoxide

Pathway: Acenocoumarol Action Pathway